cysteinyl-tRNA synthetase (Cysteinyl-tRNA synthetase, cysS, UniProt P21888)

Organism: Escherichia coli K-12
EC: 6.1.1.16

Reactions catalysed
L-Cysteine + tRNA(Cys) + Adenosine triphosphate + Hydrogen Ion => Pyrophosphate + Adenosine monophosphate + L-Cysteinyl-tRNA(Cys)

Function
Involved in cysteine-tRNA ligase activity. ATP + L-cysteine + tRNA(Cys) = AMP + diphosphate + L-cysteinyl-tRNA(Cys).